Genomic Fabric Remodeling in Metastatic Clear Cell Renal Cell Carcinoma (ccRCC): A New Paradigm and Proposal for a Personalized Gene Therapy Approach
PMC7762545

Possible Homo sapiens genes, matched automatically to the figure's text: HRAS, KRAS, SPHK2, PRKCA, PRKCB, RAF1, MAP2K1, MAP2K2, PLA2G4A, SH2D2A, PLCG2, PPP3CA, PPP3CB, PPP3CC, PPP3R1, NFATC2, PTGS2, SHC2, PTK2, KDR, VEGFA, PXN, CDC42, APP, HSPB1, SRC, PIK3CA, PIK3CB, RAC1, RAC2, RAC3, NOS3, PIK3CD, PIK3R1, PIK3R2, AKT2, PIK3R3, AKT3, CASP9, BAD
